A KEGG ortholog group

## Functional classification
  KEGG Orthology (KO) > Brite Hierarchies > Protein families: genetic information processing > Messenger RNA biogenesis
  KEGG Orthology (KO) > Brite Hierarchies > RNA family > Non-coding RNAs
  Messenger RNA biogenesis > Prokaryotic type > Bacterial mRNA degradation factors > Other RNA degradation factors > Bacterial Small RNA Regulators
  Non-coding RNAs > Other prokaryotic RNA > Small regulatory RNA

The ortholog described above: small regulatory RNA MicC
KEGG ortholog K18512
Symbol: micC

## Genes in model organisms
  Escherichia coli K-12 MG1655: micC

## References
  Chen S et al. MicC, a second small-RNA regulator of Omp protein expression in Escherichia coli. J Bacteriol 186:6689-97 (2004) doi:10.1128/JB.186.20.6689-6697.2004
